TASOR2
Organism: Homo sapiens
Identifier: Q5VWN6
Protein name: Protein TASOR 2

Regulation collected from pathway and interaction resources:
1. STAT6 (Signal transducer and activator of transcription 6) regulates transcription of TASOR2 [PAZAR; PMID 21828071]
2. Binding partners, no direction known: AIRIM [HuRI, IntAct; PMID 32296183]; COX5B [HuRI, IntAct; PMID 21516116, 32296183]; ERH [HINT, HuRI, IntAct; PMID 33961781, 21516116, 32296183]; LDOC1 [HPRD, SPIKE; PMID 16189514, 17145710]; MLH1 [HINT, HuRI, IntAct; PMID 25910212, 32296183]

Intercellular roles and location: intracellular